2-(4-aminophenyl)-1,3,2-dithiarsinane
Homo sapiens, Comparative Toxicogenomics Database, MeSH C000591344

2-(4-aminophenyl)-1,3,2-dithiarsinane results in increased activity of protein:
- CASP3 (PMID 24867309)

2-(4-aminophenyl)-1,3,2-dithiarsinane results in increased expression of protein:
- TXNRD1 (PMID 24867309)

Interactions in context:
- 2-(4-aminophenyl)-1,3,2-dithiarsinane binds to and results in decreased activity of TXNRD1 protein (PMID 24867309)
- TXNRD1 protein results in decreased susceptibility to 2-(4-aminophenyl)-1,3,2-dithiarsinane (PMID 24867309)

Effects on cell and tissue processes:
- 2-(4-aminophenyl)-1,3,2-dithiarsinane analog results in increased apoptotic process, in HL-60 Cells (PMID 29150332)
- 2-(4-aminophenyl)-1,3,2-dithiarsinane results in increased apoptotic process, in HL-60 Cells (PMID 24867309)
- 2-(4-aminophenyl)-1,3,2-dithiarsinane analog results in decreased ATP biosynthetic process, in HL-60 Cells (PMID 29150332)
- 2-(4-aminophenyl)-1,3,2-dithiarsinane analog promotes the reaction [Hydrogen Peroxide results in decreased cell growth], in HL-60 Cells (PMID 29150332)
- 2-(4-aminophenyl)-1,3,2-dithiarsinane analog results in decreased cell growth, in HL-60 Cells (PMID 29150332)
- Acetylcysteine inhibits the reaction [2-(4-aminophenyl)-1,3,2-dithiarsinane analog results in decreased cell growth], in HL-60 Cells (PMID 29150332)
- Buthionine Sulfoximine promotes the reaction [2-(4-aminophenyl)-1,3,2-dithiarsinane analog results in decreased cell growth], in HL-60 Cells (PMID 29150332)
- Dithiothreitol inhibits the reaction [2-(4-aminophenyl)-1,3,2-dithiarsinane analog results in decreased cell growth], in HL-60 Cells (PMID 29150332)
- Hydrogen Peroxide promotes the reaction [2-(4-aminophenyl)-1,3,2-dithiarsinane analog results in decreased cell growth], in HL-60 Cells (PMID 29150332)
- Thioctic Acid inhibits the reaction [2-(4-aminophenyl)-1,3,2-dithiarsinane analog results in decreased cell growth], in HL-60 Cells (PMID 29150332)
- 2-(4-aminophenyl)-1,3,2-dithiarsinane analog affects cellular calcium ion homeostasis, in HL-60 Cells (PMID 29150332)
- 2-(4-aminophenyl)-1,3,2-dithiarsinane results in decreased cellular metabolic process, in HL-60 Cells (PMID 24867309)
- 2-(4-aminophenyl)-1,3,2-dithiarsinane results in decreased cellular metabolic process, in HEK293 Cells (PMID 24867309)
- Acetylcysteine inhibits the reaction [2-(4-aminophenyl)-1,3,2-dithiarsinane results in decreased cellular metabolic process], in HL-60 Cells, Intracellular Space (PMID 24867309)
- Buthionine Sulfoximine promotes the reaction [2-(4-aminophenyl)-1,3,2-dithiarsinane results in decreased cellular metabolic process], in HL-60 Cells, Intracellular Space (PMID 24867309)
- 2-(4-aminophenyl)-1,3,2-dithiarsinane results in increased detection of oxidative stress, in HL-60 Cells (PMID 24867309)
- [2-(4-aminophenyl)-1,3,2-dithiarsinane results in increased detection of oxidative stress] which results in increased abundance of Superoxides, in HL-60 Cells (PMID 24867309)
- 2-(4-aminophenyl)-1,3,2-dithiarsinane analog results in decreased glutathione biosynthetic process, in HL-60 Cells (PMID 29150332)
- 2-(4-aminophenyl)-1,3,2-dithiarsinane analog results in increased reactive oxygen species biosynthetic process, in HL-60 Cells (PMID 29150332)
- Acetylcysteine inhibits the reaction [2-(4-aminophenyl)-1,3,2-dithiarsinane analog results in increased reactive oxygen species biosynthetic process], in HL-60 Cells (PMID 29150332)
- Dithiothreitol inhibits the reaction [2-(4-aminophenyl)-1,3,2-dithiarsinane analog results in increased reactive oxygen species biosynthetic process], in HL-60 Cells (PMID 29150332)
- Thioctic Acid inhibits the reaction [2-(4-aminophenyl)-1,3,2-dithiarsinane analog results in increased reactive oxygen species biosynthetic process], in HL-60 Cells (PMID 29150332)
- 2-(4-aminophenyl)-1,3,2-dithiarsinane affects reactive oxygen species metabolic process, in HL-60 Cells, Intracellular Space (PMID 24867309)
- [2-(4-aminophenyl)-1,3,2-dithiarsinane affects reactive oxygen species metabolic process] which results in increased abundance of Reactive Oxygen Species, in HL-60 Cells, Intracellular Space (PMID 24867309)
- 2-(4-aminophenyl)-1,3,2-dithiarsinane analog affects regulation of mitochondrial membrane potential, in HL-60 Cells (PMID 29150332)
- 2-(4-aminophenyl)-1,3,2-dithiarsinane analog results in decreased thioredoxin-disulfide reductase activity, in HL-60 Cells (PMID 29150332)
- 2-(4-aminophenyl)-1,3,2-dithiarsinane results in decreased thioredoxin-disulfide reductase activity, in HL-60 Cells (PMID 24867309)
